Pathway: gluconeogenesis
Organism: Stenotrophomonas maltophilia (strain K279a)

Class: Carbohydrate biosynthesis

Member: Fructose-1,6-bisphosphatase class 1, gene fbp (Smlt0047), UniProt B2FU10, EC 3.1.3.11
  beta-D-fructose 1,6-bisphosphate + H2O = beta-D-fructose 6-phosphate + phosphate [RHEA:11064]
  Cofactors: Mg(2+)
  Location: Cytoplasm
  Evidence for the pathway: by sequence model
Member: Glucose-6-phosphate isomerase, gene pgi (Smlt1783), UniProt B2FL71, EC 5.3.1.9
  alpha-D-glucose 6-phosphate = beta-D-fructose 6-phosphate [RHEA:11816]
  Location: Cytoplasm
  Evidence for the pathway: by sequence model
Member: Triosephosphate isomerase, gene tpiA (Smlt3407), UniProt B2FNY1, EC 5.3.1.1
  D-glyceraldehyde 3-phosphate = dihydroxyacetone phosphate [RHEA:18585]
  Location: Cytoplasm
  Evidence for the pathway: by sequence model
